Organisms with evidence: Solanum tuberosum
Source: PlantCyc 17.0

Reactions in order:
1. solanid-4-en-3-one + NADH + H+ => solanidine + NAD+ (EC 1.1.1)
   no enzyme is linked to this step in the database
2. UDP-α-D-galactose + solanidine => H+ + γ-solanine + UDP (EC 2.4.1)
   enzyme: UDP-galactose galactosyltransferase [Solanum tuberosum], encoded by SGT1; evidence: PMID 9076990. Note: A cDNA clone was isolated from wound induced potato Solanum tuberosum tuber phelloderm. The cDNA was recombinantly expressed in yeast cells and the molecular weight was determined at 55.3 kDa. The protein was shown to catalyze the glycosylation of the aglycone solanidine to γ-solanine.
3. UDP-α-D-glucose + γ-solanine => β-solanine + UDP + H+
   no enzyme is linked to this step in the database
4. β-solanine + UDP-β-L-rhamnose => α-solanine + UDP + H+ (EC 2.4.1)
   enzyme: glycosterol rhamnosyltransferase [Solanum tuberosum], encoded by SGT3; evidence: PMID 17157337. Note: A cDNA was isolated from wounded potato Solanum tuberosum tubers. The amino-terminal region of the cDNA was used to express an antisense transgene in potato. The molecular weight of the protein was determined at 56.9 kDa. The protein was shown to catalyze the glycosylation of β-solanine and β-chaconine to the glycoalkaloid triose side chains. This is the terminal step in the triose side-chain synthesis of the SGA's.
5. UDP-α-D-glucose + solanidine => H+ + γ-chaconine + UDP (EC 2.4.1)
   enzyme: UDP-glucose glucotransferase [Solanum tuberosum], encoded by SGT2; evidence: PMID 9076990. Note: A cDNA clone was isolated from wound induced potato Solanum tuberosum tuber phellderm. The cDNA was recombinantly expressed in yeast and the molecular weight of the protein was determined at 55.1 kDa. The protein was shown to catalyze the glycosylation of the aglycone solanidinesolanidine into γ-chaconine.
   follows step 1
6. γ-chaconine + UDP-β-L-rhamnose => H+ + β-chaconine + UDP
   no enzyme is linked to this step in the database
7. β-chaconine + UDP-β-L-rhamnose => H+ + α-chaconine + UDP (EC 2.4.1)
   enzyme: glycosterol rhamnosyltransferase [Solanum tuberosum], encoded by SGT3; evidence: PMID 17157337. Note: A cDNA was isolated from wounded potato Solanum tuberosum tubers. The amino-terminal region of the cDNA was used to express an antisense transgene in potato. The molecular weight of the protein was determined at 56.9 kDa. The protein was shown to catalyze the glycosylation of β-solanine and β-chaconine to the glycoalkaloid triose side chains. This is the terminal step in the triose side-chain synthesis of the SGA's.
8. solanid-4-en-3-one + NADH + H+ => solanid-3-one + NAD+ (EC 1.1.1)
   no enzyme is linked to this step in the database
9. solanid-3-one + NADH + H+ => demissidine + NAD+ (EC 1.1.1)
   no enzyme is linked to this step in the database

Genes (3): SGT1, SGT3, SGT2

The pathway described above is: α-solanine/α-chaconine biosynthesis

Identifier: PWY-5666
Pathway class: Alkaloid Biosynthesis
Linked pathways: solanidine -> mevalonate pathway I (eukaryotes and bacteria)
Expected taxonomic range: Solanaceae
References: PMID 17701426, 17157337, 9076990, 16298403

Summary:
The potato steroidal glycoalkaloids (SGA) are toxic secondary metabolites found in potatoes Solanum tuberosum and other Solanaceous members like tomato and eggplant [PMID 17157337]. They give a bitter taste and their total content should not exceed 20mg/100g fresh weight. The two major SGA's in cultivated potato are α-solanine and α-chaconine [PMID 17701426]. Tuber phelloderm or the layers directly below the tuber skin is the main SGA-producing tissue in potato. Symptoms of SGA poisoning include gastrointestinal disorders, hallucinations, partial paralysis, convulsions, coma and death [PMID 17701426]. At the cellular level they exhibit strong lytic properties and inhibit acetylcholine-esterase activty. Cooking does not destroy the SGA's and varieties that contain low levels of SGA are bred. The biosynthetic pathway has not been completely worked out and possible positive roles these compounds may play in antifungal and wounding response is being studied. Wounding in potato activates the sterol and SGA synthesis [PMID 17701426].
